PTPN4: innate immunity interactions
Curated in InnateDB. Organism: Homo sapiens.

CRK physically associates with PTPN4 (physical association). coimmunoprecipitation, epithelial cell, embryonic kidney cell line, PMID 21988832